Image displaying signaling pathways triggered by binding of growth factors to tyrosine kinase receptor that triggers RAS, RAF, MAPK and ERK pathways leading to cell growth and proliferation
Impact of BRAF mutation status in the prognosis of cutaneous melanoma: an area of ongoing research. Parisha Bhatia, et al. Ann Transl Med. 2015 Feb;3(2):24. PMC4322160, F1

Image displaying signaling pathways triggered by binding of growth factors to tyrosine kinase receptor that triggers RAS, RAF, MAPK and ERK pathways leading to cell growth and proliferation. Mutations in BRAF (V600E) which can lead to accelerated cell growth and cancer formation of melanoma cells. Inhibition of mutant BRAF by Vemurafenib (red cross) in the melanoma cells shuts down the signaling pathway causing tumor regression following cell apoptosis, tumor antigen expression and decreased release of cytokines and VEGF. MAPK, mitogen-activated protein kinase; ERK, extracellular-signal regulated kinase; EGF, vascular endothelial growth factor.
